# MTTP
Organism: Homo sapiens
Protein name: Microsomal triglyceride transfer protein large subunit

Ligands in cell-cell communication lists:
- APOB (Apolipoprotein B-100): listed by CellTalkDB, LIANA consensus, LRdb, OmniPath ligrecextra; PMID 29650752, 9915855, 26224785, 11358959, 27487388
- P4HB (Protein disulfide-isomerase): listed by CellTalkDB, LIANA consensus, LRdb, OmniPath ligrecextra; PMID 9915855, 37289586, 31395737